Tyrosylprotein sulfotransferase 1 (gene TPST1, UniProt A4D2M0, HMDBP09340, locus 7q11.21); also called SubName: Tyrosylprotein sulfotransferase 1, isoform CRA_a, SubName: cDNA, FLJ93583, Homo sapiens tyrosylprotein sulfotransferase 1 (TPST1), mRNA

Organism: Homo sapiens
Type: enzyme
EC: 2.8.2.20
General function: Involved in sulfotransferase activity
Domains: Sulfotransfer_1 (PF00685)

Associated metabolites:
Adenosine 3',5'-diphosphate; Phosphoadenosine phosphosulfate

Gene Ontology:
Function: sulfotransferase activity; catalytic activity; transferase activity; transferase activity, transferring sulfur-containing groups

References:
PMID 12690205